Organism: Homo sapiens
Source: CORUM
Cell line: human SNX expressed in COS7 cells
Purification: coimmunoprecipitation
Reference: PMID 9819414

Subunits (2):
- SNX1 (sorting nexin 1): Sorting nexin-1
- SNX2 (sorting nexin 2): Sorting nexin-2

Complex: SNX1A-SNX2 complex
SNX2 forms heteromeric complexes with SNX1, SNX1A, and SNX4 but not with SNX3. SNX1A (457 aa) is a splice variant/isoform of SNX1 (522 aa); SNX2 (519 aa) = splice variant/isoform;
Functions: protein transport
